an N(4)-{beta-D-Gal-(1->4)-beta-D-GlcNAc-(1->2)-alpha-D-Man-(1->3)-[beta-D-Gal-(1->4)-beta-D-GlcNAc-(1->2)-alpha-D-Man-(1->6)]-beta-D-Man-(1->4)-beta-D-GlcNAc-(1->4)-beta-D-GlcNAc}-L-asparaginyl-[protein] + 2 UDP-alpha-D-galactose = an N(4)-{alpha-D-Gal-(1->4)-beta-D-Gal-(1->4)-beta-D-GlcNAc-(1->2)-alpha-D-Man-(1->3)-[alpha-D-Gal-(1->4)-beta-D-Gal-(1->4)-beta-D-GlcNAc-(1->2)-alpha-D-Man-(1->6)]-beta-D-Man-(1->4)-beta-D-GlcNAc-(1->4)-beta-D-GlcNAc}-L-asparaginyl-[protein] + 2 UDP + 2 H(+)
Rhea reaction RHEA:84931

Participants:
- an N(4)-{beta-D-Gal-(1->4)-beta-D-GlcNAc-(1->2)-alpha-D-Man-(1->3)-[beta-D-Gal-(1->4)-beta-D-GlcNAc-(1->2)-alpha-D-Man-(1->6)]-beta-D-Man-(1->4)-beta-D-GlcNAc-(1->4)-beta-D-GlcNAc}-L-asparaginyl-[protein]: GENERIC:20022; reactive part an N(4)-{beta-D-Gal-(1->4)-beta-D-GlcNAc-(1->2)-alpha-D-Man-(1->3)-[beta-D-Gal-(1->4)-beta-D-GlcNAc-(1->2)-alpha-D-Man-(1->6)]-beta-D-Man-(1->4)-beta-D-GlcNAc-(1->4)-beta-D-GlcNAc}-L-Asn residue (CHEBI:232681)
- 2 x UDP-alpha-D-galactose [UDP-α-D-galactose(2−)]: CHEBI:66914; formula C15H22N2O17P2, charge -2; SMILES O=c1ccn([C@@H]2O[C@H](COP(=O)([O-])OP(=O)([O-])O[C@H]3O[C@H](CO)[C@H](O)[C@H](O)[C@H]3O)[C@@H](O)[C@H]2O)c(=O)[nH]1
- an N(4)-{alpha-D-Gal-(1->4)-beta-D-Gal-(1->4)-beta-D-GlcNAc-(1->2)-alpha-D-Man-(1->3)-[alpha-D-Gal-(1->4)-beta-D-Gal-(1->4)-beta-D-GlcNAc-(1->2)-alpha-D-Man-(1->6)]-beta-D-Man-(1->4)-beta-D-GlcNAc-(1->4)-beta-D-GlcNAc}-L-asparaginyl-[protein]: GENERIC:20459; reactive part an N(4)-{alpha-D-Gal-(1->4)-beta-D-Gal-(1->4)-beta-D-GlcNAc-(1->2)-alpha-D-Man-(1->3)-[alpha-D-Gal-(1->4)-beta-D-Gal-(1->4)-beta-D-GlcNAc-(1->2)-alpha-D-Man-(1->6)]-beta-D-Man-(1->4)-beta-D-GlcNAc-(1->4)-beta-D-GlcNAc}-L-Asn residue (CHEBI:234056)
- 2 x UDP [UDP(3−)]: CHEBI:58223; formula C9H11N2O12P2, charge -3; SMILES O=c1ccn([C@@H]2O[C@H](COP(=O)([O-])OP(=O)([O-])[O-])[C@@H](O)[C@H]2O)c(=O)[nH]1
- 2 x H(+) [hydron]: CHEBI:15378; formula H, charge 1; SMILES [H+]
Reaction SMILES (left to right): *N[C@@H](CC(=O)N[C@@H]1O[C@H](CO)[C@@H](O[C@@H]2O[C@H](CO)[C@@H](O[C@@H]3O[C@H](CO[C@H]4O[C@H](CO)[C@@H](O)[C@H](O)[C@@H]4O[C@@H]4O[C@H](CO)[C@@H](O[C@@H]5O[C@H](CO)[C@H](O)[C@H](O)[C@H]5O)[C@H](O)[C@H]4NC(C)=O)[C@@H](O)[C@H](O[C@H]4O[C@H](CO)[C@@H](O)[C@H](O)[C@@H]4O[C@@H]4O[C@H](CO)[C@@H](O[C@@H]5O[C@H](CO)[C@H](O)[C@H](O)[C@H]5O)[C@H](O)[C@H]4NC(C)=O)[C@@H]3O)[C@H](O)[C@H]2NC(C)=O)[C@H](O)[C@H]1NC(C)=O)C(*)=O.O=C1C=CN([C@@H]2O[C@H](COP(=O)([O-])OP(=O)([O-])O[C@H]3O[C@H](CO)[C@H](O)[C@H](O)[C@H]3O)[C@@H](O)[C@H]2O)C(=O)N1.O=C1C=CN([C@@H]2O[C@H](COP(=O)([O-])OP(=O)([O-])O[C@H]3O[C@H](CO)[C@H](O)[C@H](O)[C@H]3O)[C@@H](O)[C@H]2O)C(=O)N1>>*N[C@@H](CC(=O)N[C@@H]1O[C@H](CO)[C@@H](O[C@@H]2O[C@H](CO)[C@@H](O[C@@H]3O[C@H](CO[C@H]4O[C@H](CO)[C@@H](O)[C@H](O)[C@@H]4O[C@@H]4O[C@H](CO)[C@@H](O[C@@H]5O[C@H](CO)[C@H](O[C@H]6O[C@H](CO)[C@H](O)[C@H](O)[C@H]6O)[C@H](O)[C@H]5O)[C@H](O)[C@H]4NC(C)=O)[C@@H](O)[C@H](O[C@H]4O[C@H](CO)[C@@H](O)[C@H](O)[C@@H]4O[C@@H]4O[C@H](CO)[C@@H](O[C@@H]5O[C@H](CO)[C@H](O[C@H]6O[C@H](CO)[C@H](O)[C@H](O)[C@H]6O)[C@H](O)[C@H]5O)[C@H](O)[C@H]4NC(C)=O)[C@@H]3O)[C@H](O)[C@H]2NC(C)=O)[C@H](O)[C@H]1NC(C)=O)C(*)=O.O=C1C=CN([C@@H]2O[C@H](COP(=O)([O-])OP(=O)([O-])[O-])[C@@H](O)[C@H]2O)C(=O)N1.O=C1C=CN([C@@H]2O[C@H](COP(=O)([O-])OP(=O)([O-])[O-])[C@@H](O)[C@H]2O)C(=O)N1.[H+].[H+]
Status: approved, chemically balanced.

Enzymes curated in Swiss-Prot (1 proteins, 1 organisms):
- Homo sapiens (Human): A4GALT, Lactosylceramide 4-alpha-galactosyltransferase (Q9NPC4; physiological direction left-to-right; experimental; PMID:33460651)

Literature: PMID:33460651
